One subsystem of hp26695 (BioModels MODEL2404260001), a genome-scale metabolic model of an unnamed organism: 1 reaction and 1 gene.
The model assigns no subsystems; reactions are grouped by the KEGG pathway of their KEGG reaction, so a group may be only a fragment of its pathway.

reaction | equation | compartment | EC | gene rule | PMID
Phenylalanine transaminase | 2-Oxoglutarate + L-Phenylalanine ⇌ Phenylpyruvate + L-Glutamate | cytosol | 2.6.1.1, 2.6.1.5, 2.6.1.57, 2.6.1.58, 2.6.1.9 | HP0672 | -

Subsystem: Tropane, piperidine and pyridine alkaloid biosynthesis